Left side:
- 1,2-di-(9Z,12Z)-octadecadienoyl-sn-glycero-3-phospho-1D-myo-inositol [1,2-dilinoleoyl-sn-glycero-3-phospho-1D-myo-inositol(1−)]: CHEBI:77165; formula C45H78O13P, charge -1; SMILES CCCCC/C=C\C/C=C\CCCCCCCC(=O)OC[C@H](COP(=O)([O-])O[C@@H]1[C@H](O)[C@H](O)[C@@H](O)[C@H](O)[C@H]1O)OC(=O)CCCCCCC/C=C\C/C=C\CCCCC
- ATP [ATP(4−)]: CHEBI:30616; formula C10H12N5O13P3, charge -4; SMILES Nc1ncnc2c1ncn2[C@@H]1O[C@H](COP(=O)([O-])OP(=O)([O-])OP(=O)([O-])[O-])[C@@H](O)[C@H]1O
Right side:
- 1,2-di(9Z,12Z)-octadecadienoyl-sn-glycero-3-phospho-1D-myo-inositol 5-phosphate [1,2-dilinoleoyl-sn-glycero-3-phospho-1D-myo-inositol 5-phosphate(3−)]: CHEBI:77167; formula C45H77O16P2, charge -3; SMILES CCCCC/C=C\C/C=C\CCCCCCCC(=O)OC[C@H](COP(=O)([O-])O[C@H]1[C@H](O)[C@@H](OP(=O)([O-])[O-])[C@H](O)[C@@H](O)[C@H]1O)OC(=O)CCCCCCC/C=C\C/C=C\CCCCC
- ADP [ADP(3−)]: CHEBI:456216; formula C10H12N5O10P2, charge -3; SMILES Nc1ncnc2c1ncn2[C@@H]1O[C@H](COP(=O)([O-])OP(=O)([O-])[O-])[C@@H](O)[C@H]1O
- H(+) [hydron]: CHEBI:15378; formula H, charge 1; SMILES [H+]
Reaction SMILES (left to right): CCCCC/C=C\C/C=C\CCCCCCCC(=O)OC[C@H](COP(=O)([O-])O[C@@H]1[C@H](O)[C@H](O)[C@@H](O)[C@H](O)[C@H]1O)OC(=O)CCCCCCC/C=C\C/C=C\CCCCC.NC1=NC=NC2=C1N=CN2[C@@H]1O[C@H](COP(=O)([O-])OP(=O)([O-])OP(=O)([O-])[O-])[C@@H](O)[C@H]1O>>CCCCC/C=C\C/C=C\CCCCCCCC(=O)OC[C@H](COP(=O)([O-])O[C@H]1[C@H](O)[C@@H](OP(=O)([O-])[O-])[C@H](O)[C@@H](O)[C@H]1O)OC(=O)CCCCCCC/C=C\C/C=C\CCCCC.NC1=NC=NC2=C1N=CN2[C@@H]1O[C@H](COP(=O)([O-])OP(=O)([O-])[O-])[C@@H](O)[C@H]1O.[H+]
Status: approved, chemically balanced.

Enzymes curated in Swiss-Prot (10 proteins, 4 organisms):
- Homo sapiens (Human): PIP5K1B, Phosphatidylinositol 4-phosphate 5-kinase type-1 beta (O14986; physiological direction left-to-right; by similarity); PIP5K1C, Phosphatidylinositol 4-phosphate 5-kinase type-1 gamma (O60331; physiological direction left-to-right; experimental; PMID:22942276); PIP5K1A, Phosphatidylinositol 4-phosphate 5-kinase type-1 alpha (Q99755; physiological direction left-to-right; experimental; PMID:22942276)
- Mus musculus (Mouse): Pip5k1c, Phosphatidylinositol 4-phosphate 5-kinase type-1 gamma (O70161; physiological direction left-to-right; by similarity); Pip5k1b, Phosphatidylinositol 4-phosphate 5-kinase type-1 beta (P70181; physiological direction left-to-right; experimental; PMID:22942276); Pip5k1a, Phosphatidylinositol 4-phosphate 5-kinase type-1 alpha (P70182; physiological direction left-to-right; by similarity)
- Gallus gallus (Chicken): PIP5K1B, Phosphatidylinositol 4-phosphate 5-kinase type-1 beta (Q5ZJ58; physiological direction left-to-right; by similarity)
- Rattus norvegicus (Rat): Pip5k1a, Phosphatidylinositol 4-phosphate 5-kinase type-1 alpha (D3ZSI8; physiological direction left-to-right; by similarity); Pip5k1b, Phosphatidylinositol 4-phosphate 5-kinase type-1 beta (Q5CZZ9; physiological direction left-to-right; by similarity); Pip5k1c, Phosphatidylinositol 4-phosphate 5-kinase type-1 gamma (Q5I6B8; physiological direction left-to-right; by similarity)

Literature: PMID:22942276

These participants make up RHEA:40387: 1,2-di-(9Z,12Z)-octadecadienoyl-sn-glycero-3-phospho-1D-myo-inositol + ATP = 1,2-di(9Z,12Z)-octadecadienoyl-sn-glycero-3-phospho-1D-myo-inositol 5-phosphate + ADP + H(+)
